Pathway: CTP biosynthesis via salvage pathway
Organism: Bacillus cereus (strain AH820)

Class: Pyrimidine metabolism

Sub-pathway: CTP from cytidine
Step 1 of 3: Uridine kinase, gene udk (BCAH820_4460), UniProt B7JP70, EC 2.7.1.48
  uridine + ATP = UMP + ADP + H(+) [RHEA:16825]
  cytidine + ATP = CMP + ADP + H(+) [RHEA:24674]
  Location: Cytoplasm
  Evidence for the pathway: by sequence model
